Organism: Homo sapiens
Source: DisGeNet, disease

Members (4):
1. CHRNA4, CHRNB2, KCNT1, SLC4A10

Category: Epilepsy, Frontal Lobe